Pathway: L-rhamnose metabolism
Organism: Yersinia pestis bv. Antiqua (strain Angola)

Class: Carbohydrate metabolism

Member: L-rhamnose mutarotase, gene rhaM (YpAngola_A0748), UniProt A9QYS5, EC 5.1.3.32
  alpha-L-rhamnose = beta-L-rhamnose [RHEA:25584]
  Location: Cytoplasm
  Function: Involved in the anomeric conversion of L-rhamnose.
  Evidence for the pathway: by sequence model
